Compound: Estramustine phosphate sodium
KEGG compound C13031

## Properties
  Formula: C23H30Cl2NO6P. 2Na
  Exact mass: 563.0983
  Mol weight: 564.34

## Classification
  Prodrugs [br08324.html]

## Comment
  Same as: D02398

## Cross-references
  CAS: 52205-73-9
  PubChem: 583420
  ChEBI: 31562
  J-GLOBAL: J9.779I
